NAD metabolism in Homo sapiens
Subsystem of Swainston2016 - Reconstruction of human metabolic network (Recon 2.2) (BioModels MODEL1603150001), a genome-scale metabolic model of Homo sapiens. It holds 25 reactions and 20 genes.

1. NAD nucleosidase,extracellular, EC 3.2.2.5
   water + NAD(1-) => proton + ADP-D-ribose(2-) + nicotinamide  (extracellular space)
   Genes: CD38
   Evidence: PMID 8394137

2. NADP nucleosidase,extracellular, EC 3.2.2.6
   water + NADP(3-) => proton + ADP-D-ribose 2'-phosphate(4-) + nicotinamide  (extracellular space)
   Genes: CD38
   Evidence: PMID 8394137
   Note: See EC 3.2.2.5 for NAD nucleosidase

3. nicotinamide-nucleotide adenylyltransferase, mitochondrial, EC 2.7.7.1
   proton + ATP(4-) + NMN(-) => NAD(1-) + diphosphate(3-)  (mitochondrion)
   Genes: NMNAT3
   Evidence: PMID 12574164

4. NAD kinase  mitochondrial, EC 2.7.1.23
   ATP(4-) + NAD(1-) => ADP(3-) + proton + NADP(3-)  (mitochondrion)
   Genes: NADK2

5. NAD(P) transhydrogenase, EC 1.6.1.2
   NADP(3-) [mitochondrion] + proton [cytoplasm] + NADH(2-) [mitochondrion] => proton [mitochondrion] + NADPH(4-) [mitochondrion] + NAD(1-) [mitochondrion]
   Genes: NNT
   Evidence: PMID 12223207, 8647343, 9524818
   Note: TDV (2-6-2003)

6. nicotinamide-nucleotide adenylyltransferase, EC 2.7.7.1
   ATP(4-) + proton + NMN(-) => diphosphate(3-) + NAD(1-)  (nucleus)
   Genes: NMNAT1
   Evidence: PMID 11027696, 11248244, 12574164

7. nicotinate-nucleotide adenylyltransferase, mitochondrial, EC 2.7.7.18
   proton + ATP(4-) + nicotinate D-ribonucleotide(2-) => diphosphate(3-) + deamido-NAD(+)  (mitochondrion)
   Genes: NMNAT3
   Evidence: PMID 12574164

8. nicotinate-nucleotide adenylyltransferase, EC 2.7.7.18
   ATP(4-) + proton + nicotinate D-ribonucleotide(2-) => diphosphate(3-) + deamido-NAD(+)  (nucleus)
   Genes: NMNAT1
   Evidence: PMID 11027696, 12574164

9. purine-nucleoside phosphorylase, EC 3.4.2.1
   hydrogenphosphate + N-ribosylnicotinamide <=> proton + nicotinamide + alpha-D-ribose 1-phosphate(2-)  (cytoplasm)
   Genes: PNP
   Evidence: PMID 14704851, 9030766

10. NMN synthetase, EC 2.4.2.12
   proton + 5-O-phosphonato-alpha-D-ribofuranosyl diphosphate(5-) + nicotinamide => diphosphate(3-) + NMN(-)  (cytoplasm)
   Genes: NAMPT
   Evidence: PMID 19513556

11. nicotinamide-nucleotide adenylyltransferase
   ATP(4-) + proton + NMN(-) <=> NAD(1-) + diphosphate(3-)  (cytoplasm)
   Genes: NMNAT2 or NMNAT3

12. NAD kinase, EC 2.7.1.23
   ATP(4-) + NAD(1-) => ADP(3-) + proton + NADP(3-)  (cytoplasm)
   Genes: NADK

13. NADP nucleosidase, EC 3.2.2.6
   water + NADP(3-) => proton + nicotinamide + ADP-D-ribose 2'-phosphate(4-)  (cytoplasm)
   Evidence: PMID 8382685
   Note: See EC 3.2.2.5 for NAD nucleosidase

14. Nicotinamide N-methyltransferase, EC 2.1.1.1
   S-adenosyl-L-methionine + nicotinamide => 1-methylnicotinamide + S-adenosyl-L-homocysteine  (cytoplasm)
   Genes: NNMT
   Evidence: PMID 8182091

15. NAD nucleosidase, EC 3.2.2.5
   water + NAD(1-) => proton + ADP-D-ribose(2-) + nicotinamide  (cytoplasm)
   Evidence: PMID 8382685

16. Nicotinate D-ribonucleotide:pyrophosphate phosphoribosyltransferase Nicotinate and nicotinamide metabolism EC:2.4.2.11
   diphosphate(3-) + nicotinate D-ribonucleotide(2-) <=> proton + 5-O-phosphonato-alpha-D-ribofuranosyl diphosphate(5-) + nicotinic acid  (cytoplasm)
   Genes: NAPRT or QPRT
   Evidence: PMID 17604275

17. nucleotide phosphatase, EC 3.4.2.1
   proton + nicotinic acid + alpha-D-ribose 1-phosphate(2-) => hydrogenphosphate + D-ribosylnicotinate  (cytoplasm)
   Genes: PNP

18. Nicotinate D-ribonucleotide synthase (ATP), EC 2.7.1.173
   ATP(4-) + D-ribosylnicotinate => ADP(3-) + proton + nicotinate D-ribonucleotide(2-)  (cytoplasm)
   Note: no gene or enzyme name known (in kegg) but reaction has to take place. IT

19. nicotinate-nucleotide adenylyltransferase, EC 2.7.7.18
   ATP(4-) + proton + nicotinate D-ribonucleotide(2-) => diphosphate(3-) + deamido-NAD(+)  (cytoplasm)
   Genes: NMNAT2 or NMNAT1 or NMNAT3
   Evidence: PMID 12574164, 14516279

20. NAD synthase (glutamine-hydrolysing), EC 6.3.5.1
   water + ATP(4-) + L-glutamine + deamido-NAD(+) => proton + NAD(1-) + L-glutamate(1-) + AMP(2-) + diphosphate(3-)  (cytoplasm)
   Genes: NADSYN1

21. Deamino-NAD+ nucleotidohydrolase Nicotinate and nicotinamide metabolism EC:3.6.1.9
   water + deamido-NAD(+) <=> 2 proton + AMP(2-) + nicotinate D-ribonucleotide(2-)  (cytoplasm)
   Evidence: PMID 11579996, 11946484

22. Nicotinate D-ribonucleotide phosphohydrolase, EC 3.1.3.5
   water + nicotinate D-ribonucleotide(2-) => hydrogenphosphate + D-ribosylnicotinate  (cytoplasm)
   Genes: NT5C or NT5C1B or NT5C3A or NT5E or NT5C2

23. Nicotinamide-D-ribonucleotide amidohydrolase Nicotinate and nicotinamide metabolism EC:3.5.1.42
   water + NMN(-) <=> ammonium + nicotinate D-ribonucleotide(2-)  (cytoplasm)
   Evidence: PMID 7021549

24. Nicotinate-nucleotide diphosphorylase (carboxylating), EC 2.4.2.19
   2 proton + 5-O-phosphonato-alpha-D-ribofuranosyl diphosphate(5-) + quinolinate(2-) => carbon dioxide + nicotinate D-ribonucleotide(2-) + diphosphate(3-)  (cytoplasm)
   Genes: ETHE1

25. ribosylnicotinamide kinase, EC 2.7.1.22
   ATP(4-) + N-ribosylnicotinamide => ADP(3-) + proton + NMN(-)  (cytoplasm)
   Genes: NMRK1
   Evidence: PMID 15137942